EC 4.1.1.54: dihydroxyfumarate decarboxylase

Reaction catalysed:
- dihydroxyfumarate + H(+) = 2-hydroxy-3-oxopropanoate + CO2
Other names: dihydroxyfumarate carboxy-lyase
Class: Lyases (EC 4.-.-.-) > Carbon-carbon lyases (EC 4.1.-.-) > Carboxy-lyases (EC 4.1.1.-)
Rhea reactions: dihydroxyfumarate + H(+) = 2-hydroxy-3-oxopropanoate + CO2 (RHEA:13845)
